Organism: Homo sapiens
Source: CORUM
Cell line: HaCaT keratinocytes, F65 normal human skin fibroblasts
Purification: far western blotting; western blot; fluorescence microscopy
Reference: PMID 22367689

Subunits (2):
- HDAC6 (histone deacetylase 6): Histone deacetylase 6
- RPL36A (ribosomal protein L36a): Large ribosomal subunit protein eL42

Complex: HDAC6-RPL36A complex
Histone deacetylase 6 (HDAC6) is known as a cytoplasmic enzyme that regulates cell migration, cell adhesion, and degradation of misfolded proteins by deacetylating substrates such as alpha-tubulin and Hsp90. Arsenite caused colocalization of HDAC6 with the ribosomal large and small subunit protein L36a and S6. This physical interaction of HDAC6 with ribosomes pointed to a role of HDAC6 in stress-induced protein translation (PMID: 22367689).
Functions: regulation of translation; histone deacetylase binding; ribosomal large subunit binding; response to sodium arsenite
